Complexity of signaling in the cell
The (still) underappreciated role of allostery in the cellular network. Ruth Nussinov, et al. Annu Rev Biophys. 2013;42:169-189. PMC6407633, F1

The complexity of signaling in the cell. (A) The figure illustrates extracellular stimuli transmitted through the membrane, cytoplasm to the nucleus, and cellular response via turning genes on/off. Signaling is (often) mediated by allosteric events through proteins, nucleic acids, and lipids, and their permanent and short-lived combinatorial associations. (B) An outline of the estrogen receptor (ER) signaling pathways as an example of the complexity of signaling in the cell. Estrogen receptors (Era and ERP) can be selectively activated by ligand binding (). ER activation is controlled by extracellular signals, hormone and co-factor binding events (). Extracellular signals lead to phosphorylation of the ER monomer. Examples of the extracellular signals are: (i) binding of dopamine and cAMP to GPCR can activate PKA; (ii) growth factors (GFs) activate their receptors with subsequent activation of the RAS- RAF-ERK pathway; and (iii) non-genomic action of ER in the membrane activates the PI3K-Akt pathway. Both antagonist and agonist ligands can prompt ER dimerization with different allosteric consequences for the helix H12 position. The shift in helix H12 triggered by antagonist ligands blocks subsequent co-factor binding, while agonist ligands allostericaly change the ER conformations to allow co-factor recruitment. Cofactors () like the nuclear receptor corepressor (NCoR) and the repressor of the estrogen receptor activity (REA) lead to repression of ER response elements (ERE). Examples of direct activators are the thyroid hormone receptor (TRAP), steroid receptor activator (SRA), and steroid receptor co-activators (SRCs). Secondary co-activators (like CoCoA and PRMT) also bind ERS indirectly through association with SRCs. Thus, the network diagram provides an overview of the binding events.
